margaric acid
Mus musculus, Comparative Toxicogenomics Database, MeSH C013102

Interactions in context:
- [1-Methyl-3-isobutylxanthine co-treated with Dexamethasone co-treated with INS protein] results in increased abundance of margaric acid analog (PMID 26820058)

Effects on cell and tissue processes:
- [NR1I2 protein affects fatty acid metabolic process] which affects the abundance of margaric acid, in Liver (PMID 38971454)
- [Palm Oil affects fatty acid metabolic process] which results in increased abundance of margaric acid, in Liver (PMID 39197524)
